2-(2-amino-3-methoxyphenyl)-4H-1-benzopyran-4-one
Mytilus galloprovincialis, Comparative Toxicogenomics Database, MeSH C093973

Effects on cell and tissue processes:
- 2-(2-amino-3-methoxyphenyl)-4H-1-benzopyran-4-one inhibits the reaction [bisphenol A results in increased positive regulation of sequestering of triglyceride], in Hepatopancreas, Cells, Cultured (PMID 27626137)
- 2-(2-amino-3-methoxyphenyl)-4H-1-benzopyran-4-one inhibits the reaction [perfluorooctane sulfonic acid results in increased positive regulation of sequestering of triglyceride], in Hepatopancreas, Cells, Cultured (PMID 27626137)
